MNXR119630: reaction in the MetaNetX namespace

Reaction: Asperlicin D + 3 diphosphate + H(+) + 3 AMP + H2O = 2 anthranilate + 3 ATP + L-tryptophan
Mass and charge balanced.
Compounds:
- Asperlicin D (MNXM1100556; chebi:222062), C25H18N4O2, charge 0, SMILES O=C1NC2=C(C=CC=C2)C2=NC3=C(C=CC=C3)C(=O)N2[C@H]1CC1=CNC2=C1C=CC=C2
- diphosphate (MNXM11; chebi:33019), HO7P2, charge -3, SMILES [H]OP(=O)([O-])OP(=O)([O-])[O-]
- H(+) (MNXM1; mnx:PROTON), H, charge 1, SMILES [H+]
- AMP (MNXM728294; chebi:456215), C10H12N5O7P, charge -2, SMILES NC1=NC=NC2=C1N=CN2[C@@H]1O[C@H](COP(=O)([O-])[O-])[C@@H](O)[C@H]1O
- H2O (WATER; mnx:WATER), H2O, charge 0, SMILES [H]O[H]
- anthranilate (MNXM188; chebi:16567), C7H6NO2, charge -1, SMILES NC1=C(C(=O)[O-])C=CC=C1
- ATP (MNXM3; chebi:30616), C10H12N5O13P3, charge -4, SMILES NC1=NC=NC2=C1N=CN2[C@@H]1O[C@H](COP(=O)([O-])OP(=O)([O-])OP(=O)([O-])[O-])[C@@H](O)[C@H]1O
- L-tryptophan (MNXM741553; chebi:57912), C11H12N2O2, charge 0, SMILES [NH3+][C@@H](CC1=CNC2=C1C=CC=C2)C(=O)[O-]
EC numbers: 6.3.2

The same reaction in each source database:
- MetaCyc RXN-15798: 2 anthranilate + L-tryptophan + 3 ATP => asperlicin D + 3 AMP + 3 diphosphate + H2O + H+
- ModelSEED rxn42162: 3 ATP + L-Tryptophan + 2 Anthranilate = H2O + 3 PPi + 3 AMP + 4 H+ + (7S)-7-(1H-Indol-3-ylmethyl)quinazolino[3,2-d][1,4]benzodiazepine-6,9(7H,14H)-dione
